Kinetic measurements of one enzymatic reaction
Pseudomonas fluorescens: benzoin aldolase (EC 4.1.2.38), bznB (P51853). Source: Benzaldehyde lyase, a novel thiamine PPi-requiring enzyme, from Pseudomonas fluorescens biovar I (PMID 2496105).
  forward direction; cofactor Thiamine diphosphate, Mg2+; pH 8, 37 °C; concentration(Thiamine diphosphate) 1e-05 M, concentration(Benzoin) 0 to 0.00015 M, concentration(unknown compound) 1.667e-05 to 8.334e-05 katal l^-1, concentration(Mg2+) 0.0001 M, Km(Benzoin) 9e-06 M
  forward direction; inhibited by Desoxybenzoin; cofactor Mg2+, Thiamine diphosphate
  forward direction; inhibited by Desoxyanisoin; cofactor Mg2+, Thiamine diphosphate
  forward direction; inhibited by 2-Acetoxy-1,2-bis(4'-methoxyphenyl)-ethanone; cofactor Thiamine diphosphate, Mg2+
  forward direction; inhibited by Benzoin ethyl ether; cofactor Mg2+, Thiamine diphosphate

Reaction: Benzoin <-> 2 Benzaldehyde (SABIO-RK)
KEGG Reaction: R00027
MetaNetX Reaction: MNXR106344
Rhea Reaction: 21463 21462 21461 21460
MetaCyc Reaction: BENZOIN-ALDOLASE-RXN